Curated model of A. baumannii AYE (BioModels MODEL2406250007): Coenzymes and prosthetic groups
Organism: Acinetobacter baumannii AYE
1 reaction and 3 genes.

- 7,8-Dihydrofolate + Nicotinamide adenine dinucleotide phosphate => Folate + Nicotinamide adenine dinucleotide phosphate - reduced in the cytosol. Folate reductase (EC 1.5.1.3), encoded by ABAYE_RS16490 or ABAYE_RS19460 or ABAYE_RS18090. Rhea 31104, 31103; KEGG R02236; MetaNetX MNXR97400.

Genes: ABAYE_RS16490, ABAYE_RS19460, ABAYE_RS18090